Sulfur metabolism in Yarrowia lipolytica CLIB122
Subsystem of OptFlux repository model iYali4, a genome-scale metabolic model of Yarrowia lipolytica CLIB122. It holds 7 reactions and 8 genes.

reaction | equation | compartment | EC | gene rule | PMID
32: 3',5'-bisphosphate nucleotidase | H2O_H2O + adenosine 3',5'-bismonophosphate_C10H11N5O10P2 -> phosphate_H3O4P + AMP_C10H14N5O7P | cytoplasm | 3.1.3.7 | YALI0F27665g | -
154: adenylyl-sulfate kinase | ATP_C10H16N5O13P3 + 5'-adenylyl sulfate_C10H14N5O10PS -> H+_p+1 + ADP_C10H15N5O10P2 + 3'-phospho-5'-adenylyl sulfate_C10H15N5O13P2S | cytoplasm | 2.7.1.25 | YALI0E00418g | -
1025: sulfate adenylyltransferase | H+_p+1 + ATP_C10H16N5O13P3 + sulphate_H2O4S -> diphosphate_H4O7P2 + 5'-adenylyl sulfate_C10H14N5O10PS | cytoplasm | 2.7.7.4 | YALI0B08184g | -
1026: sulfate adenylyltransferase (ADP) | H+_p+1 + ADP_C10H15N5O10P2 + sulphate_H2O4S -> phosphate_H3O4P + 5'-adenylyl sulfate_C10H14N5O10PS | cytoplasm | 2.7.7.5 | YALI0F30349g | -
1027: sulfite reductase (NADPH2) | 5 H+_p+1 + 3 NADPH_C21H30N7O17P3 + sulphite_H2O3S -> 3 H2O_H2O + 3 NADP(+)_C21H28N7O17P3 + hydrogen sulfide_HS | cytoplasm | 1.8.1.2 | YALI0D11176g and YALI0E16368g | -
R00508: 3'-Phospho-5'-adenylyl sulfate 3'-phosphohydrolase | H2O_H2O + 3'-phospho-5'-adenylyl sulfate_C10H15N5O13P2S -> phosphate_H3O4P + 5'-adenylyl sulfate_C10H14N5O10PS | cytoplasm | 3.1.3.7 | YALI0F27665g | -
883: phosphoadenylyl-sulfate reductase (thioredoxin) | 3'-phospho-5'-adenylyl sulfate_C10H15N5O13P2S + TRX1_C6H9NO2S2R2 -> 2 H+_p+1 + adenosine 3',5'-bismonophosphate_C10H11N5O10P2 + TRX1-disulphide + sulphite_H2O3S | cytoplasm | 1.8.4.8 | YALI0F01496g and YALI0B08140g | -

Genes: YALI0F27665g, YALI0E00418g, YALI0F01496g, YALI0B08140g, YALI0B08184g, YALI0F30349g, YALI0D11176g, YALI0E16368g